iCstr1115FB23 (BioModels MODEL2304270002): Cysteine and methionine metabolism
Organism: Corynebacterium striatum
22 reactions and 20 genes.

reaction | equation | compartment | EC | gene rule | PMID
Aspartate kinase | L-Aspartate + ATP <=> 4-Phospho-L-aspartate + ADP | default | 2.7.2.4 | I6I72_RS06190 | -
Aspartate-semialdehyde dehydrogenase | L-Aspartate 4-semialdehyde + NADP+ + Phosphate <=> 4-Phospho-L-aspartate + H+ + NADPH | default | 1.2.1.11 | I6I72_RS06185 | -
Homoserine dehydrogenase (NADPH) | L-Homoserine + NADP+ <=> L-Aspartate 4-semialdehyde + H+ + NADPH | default | 1.1.1.3 | I6I72_RS01580 | -
Homoserine O trans acetylase | Acetyl-CoA + L-Homoserine => O Acetyl L homoserine + CoA | default | 2.3.1.31 | metX | -
O acetylhomoserine  thiol  lyase | O Acetyl L homoserine + Hydrogen sulfide => Acetate + L-Homocysteine | default | 2.5.1.49 | I6I72_RS04290 | -
Adenosylhomocysteinase | S-Adenosyl-L-homocysteine + H2O <=> Adenosine + L-Homocysteine | default | 3.3.1.1 | - | -
Homocysteine S-methyltransferase | S-Adenosyl-L-methionine + L-Homocysteine => S-Adenosyl-L-homocysteine + H+ + L-Methionine | default | 2.1.1.10 | rsmH or mmuM | -
S-adenosylhomocysteine nucleosidase | S-Adenosyl-L-homocysteine + H2O => Adenine + S-Ribosyl-L-homocysteine | default | 3.2.2.9 | I6I72_RS08865 | -
S-ribosylhomocysteine cleavage enzyme | S-Ribosyl-L-homocysteine => 4,5-dihydroxy-2,3-pentanedione + L-Homocysteine | default | 4.4.1.21 | I6I72_RS05525 | -
Methionine synthase | 5-Methyltetrahydrofolate + L-Homocysteine => L-Methionine + 5,6,7,8-Tetrahydrofolate | default | 2.1.1.13 | metE | -
Methionine adenosyltransferase | ATP + H2O + L-Methionine => S-Adenosyl-L-methionine + Phosphate + Diphosphate | default | 2.5.1.6 | metK or metK | -
5 methyltetrahydropteroyltriglutamate homocysteine S methyltransferase | L-Homocysteine + 5 Methyltetrahydropteroyltri L glutamate C25H36N8O12 => Tetrahydropteroyltri L glutamate C24H34N8O12 + L-Methionine | default | 2.1.1.14 | metE | -
Homoserine O-succinyltransferase | L-Homoserine + Succinyl-CoA => CoA + O-Succinyl-L-homoserine | default | 2.3.1.46 | - | -
O-succinylhomoserine lyase (L-cysteine) | L-Cysteine + O-Succinyl-L-homoserine => L-Cystathionine + H+ + Succinate | default | 2.5.1.48 | I6I72_RS10250 | -
Cystathionine b-lyase | L-Cystathionine + H2O => L-Homocysteine + Ammonium + Pyruvate | default | 4.4.1.8 | I6I72_RS10825 | -
O succinylhomoserine lyase  elimination   reversible | H2O + O-Succinyl-L-homoserine => 2-Oxobutanoate + H+ + Ammonium + Succinate | default | 2.5.1.48, 4.2.99.9 | I6I72_RS10250 | -
L-methionine-S-oxide reductase | L-Methionine Sulfoxide + Reduced thioredoxin => H2O + L-Methionine + Oxidized thioredoxin | default | 1.8.4.13, 1.8.4.14 | trxA or trxA or msrA or (trxA and msrA) or (trxA and msrA) | -
Phosphoglycerate dehydrogenase | 3-Phospho-D-glycerate + NAD+ => 3-Phosphohydroxypyruvate + H+ + NADH | default | 1.1.1.95 | I6I72_RS10645 or serA | -
Phosphoserine transaminase | 3-Phosphohydroxypyruvate + L-Glutamate => 2-Oxoglutarate + O-Phospho-L-serine | default | 2.6.1.52 | serC | -
Serine O-acetyltransferase | Acetyl-CoA + L-Serine <=> O-Acetyl-L-serine + CoA | default | 2.3.1.30 | epsC | -
Cysteine synthase | O-Acetyl-L-serine + Hydrogen sulfide => Acetate + L-Cysteine | default | 2.5.1.47, 2.5.1.65 | cysK | -
2-keto-4-methylthiobutyrate transamination | 2-keto-4-methylthiobutyrate + L-Glutamate => 2-Oxoglutarate + L-Methionine | default | 2.6.1.5, 2.6.1.57 | - | -